MNXR188365: mannosyl acyl transferase

Reaction: PIM2 + hexadecanoyl-CoA = Acyl phosphatidylinositol mannoside di-mannose (tuberculosis) + CoA
Not balanced or not checked.

The same reaction in each source database:
- BiGG MANAT2: Coenzyme A + Acyl phosphatidylinositol mannoside di-mannose (tuberculosis) = Palmitoyl-CoA (n-C16:0CoA) + Phosphatidylinositol mannoside di-mannose (tuberculosis)
- ModelSEED rxn10732 (mannosyl acyl transferase; MANAT2): Palmitoyl-CoA + phosphatidylinositol mannoside di-mannose (tuberculosis) = CoA + acyl phosphatidylinositol mannoside di-mannose (tuberculosis)
